Nf2 (MGI:MGI:97307)
Organism: Mus musculus
Type: Gene Ontology causal activity model

Annotated activities:
- Nf2 acts causally upstream of or within ectoderm development (results in development of extraembryonic ectoderm) [PMID 9171370]
- Nf2 acts causally upstream of or within regulation of stem cell proliferation [PMID 25433207]
- Nf2 acts causally upstream of or within odontogenesis of dentin-containing tooth [PMID 10887156]
- Nf2 acts causally upstream of or within positive regulation of cell differentiation [PMID 23863479]
- Nf2 acts causally upstream of or within hippocampus development [PMID 23863479]
- Nf2 acts causally upstream of or within negative regulation of protein kinase activity [PMID 14580336, PMID 16405865]
- Nf2 acts causally upstream of or within regulation of gliogenesis [PMID 25433207]
- Nf2 acts causally upstream of or within cell-cell junction organization [PMID 12695331]
- Nf2 acts causally upstream of or within brain development [PMID 23863479]
- Nf2 acts causally upstream of or within regulation of neural precursor cell proliferation [PMID 23863479]
- Nf2 acts causally upstream of or within regulation of neurogenesis [PMID 25433207]
- Nf2 acts causally upstream of or within negative regulation of MAPK cascade [PMID 16405865]
- Nf2 acts causally upstream of or within regulation of protein stability [PMID 23863479]
- Nf2 acts causally upstream of or within regulation of cell population proliferation [PMID 12695331]
- Nf2 acts causally upstream of or within mesoderm formation (results in formation of anatomical entity embryo mesoderm) [PMID 9171370]
- Nf2 acts causally upstream of or within regulation of protein localization to nucleus [PMID 23863479]
- Nf2 acts causally upstream of or within negative regulation of cell population proliferation [PMID 10887156, PMID 9553042]
- Nf2 has protein binding; input Pak1 [PMID 14580336]
- Nf2 has protein binding; input Ctnnb1 [PMID 12695331]
- Nf2 has protein binding; input Grb2 [PMID 16405865]
Other statements:
- Nf2 (located in adherens junction) [PMID 12695331]
- Nf2 (located in apical part of cell) [PMID 23863479]
- Nf2 (located in cell body) [PMID 25433207]
- Nf2 (located in cleavage furrow) [PMID 9631655]
- Nf2 (located in cortical actin cytoskeleton) [PMID 15467741]
- Nf2 (located in cytoplasm (part of Purkinje cell; part of cerebellum)) [PMID 8547603]
- Nf2 (located in cytoplasm (part of myelinating Schwann cell)) [PMID 8547603]
- Nf2 (located in cytoplasm (part of spinal cord ventral horn; part of motor neuron)) [PMID 8547603]
- Nf2 (located in cytoplasm) [PMID 15133494]
- Nf2 (located in cytoskeleton) [PMID 15467741]
- Nf2 (located in filopodium) [PMID 9563848]
- Nf2 (located in lamellipodium) [PMID 9563848]
- Nf2 (located in neuron projection) [PMID 25433207]
- Nf2 (located in nucleus) [PMID 15133494]
- Nf2 (located in ruffle) [PMID 9563848]